CG4500, CG4500 gene product from transcript CG4500-RA (Drosophila melanogaster)

Lipid-related gene in the LIPID MAPS Proteome Database (LMP009029). Gene ID 34822. UniProt Q9V3U0.

Synonyms: 2a9; anon-EST:CL2a9; BG:DS05899.1; Dmel\CG4500; I
Alternate names: CG4500; CG4500-PA
Map Location: 34F1-34F1
EC Number: 6.2.1.3
Catalytic Activity: ATP + a long-chain fatty acid + CoA = AMP + diphosphate + an acyl-CoA.
Function: Mediates activation of long-chain fatty acids for both synthesis of cellular lipids, and degradation via beta-oxidation. {ECO:0000250}.
Similarity: Belongs to the ATP-dependent AMP-binding enzyme family. Bubblegum subfamily. {ECO:0000305}.
GO function: ATP binding (IEA); long-chain fatty acid-CoA ligase activity (ISS)
GO process: long-chain fatty acid metabolic process (ISS); mesoderm development (IEP)
Domains: AMP-dependent synthetase/ligase